Organism: Escherichia coli K-12 MG1655
General function: transcription, DNA-templated

Gene Ontology
Function: DNA binding; sequence-specific DNA binding transcription factor activity; transcription, DNA-templated

Protein: Uncharacterized HTH-type transcriptional regulator YafC (yafC, b0208, UniProt P30864)